L-histidine biosynthesis in Myxococcus xanthus (strain DK1622)

Class: Amino-acid biosynthesis

Sub-pathway: L-histidine from 5-phospho-alpha-D-ribose 1-diphosphate
Step 4 of 9: 1-(5-phosphoribosyl)-5-[(5-phosphoribosylamino)methylideneamino] imidazole-4-carboxamide isomerase, gene hisA (MXAN_4226), UniProt Q1D4M2, EC 5.3.1.16
  1-(5-phospho-beta-D-ribosyl)-5-[(5-phospho-beta-D-ribosylamino)methylideneamino]imidazole-4-carboxamide = 5-[(5-phospho-1-deoxy-D-ribulos-1-ylimino)methylamino]-1-(5-phospho-beta-D-ribosyl)imidazole-4-carboxamide [RHEA:15469]
  Location: Cytoplasm
  Evidence for the pathway: by sequence model
Step 5 of 9: Imidazole glycerol phosphate synthase subunit HisF, gene hisF (MXAN_4224), UniProt Q1D4M4, EC 4.3.2.10
  5-[(5-phospho-1-deoxy-D-ribulos-1-ylimino)methylamino]-1-(5-phospho-beta-D-ribosyl)imidazole-4-carboxamide + L-glutamine = D-erythro-1-(imidazol-4-yl)glycerol 3-phosphate + 5-amino-1-(5-phospho-beta-D-ribosyl)imidazole-4-carboxamide + L-glutamate + H(+) [RHEA:24793]
  Location: Cytoplasm
  Evidence for the pathway: by sequence model
